# DTX3
Organism: Homo sapiens
Identifier: Q8N9I9
Protein name: E3 ubiquitin-protein ligase DTX3

Regulation collected from pathway and interaction resources:
1. BIRC6+RPS27A complex activates DTX3 [SIGNOR; PMID 34199813]
2. BIRC6+UBA52 complex activates DTX3 [SIGNOR; PMID 34199813]
3. BIRC6+UBB complex activates DTX3 [SIGNOR; PMID 34199813]
4. BIRC6+UBC complex activates DTX3 [SIGNOR; PMID 34199813]
5. RPS27A+UBE2A complex activates DTX3 [SIGNOR; PMID 34199813]
6. RPS27A+UBE2B complex activates DTX3 [SIGNOR; PMID 34199813]
7. RPS27A+UBE2C complex activates DTX3 [SIGNOR; PMID 34199813]
8. RPS27A+UBE2D1 complex activates DTX3 [SIGNOR; PMID 34199813]
9. RPS27A+UBE2D2 complex activates DTX3 [SIGNOR; PMID 34199813]
10. RPS27A+UBE2D3 complex activates DTX3 [SIGNOR; PMID 34199813]
11. RPS27A+UBE2D4 complex activates DTX3 [SIGNOR; PMID 34199813]
12. RPS27A+UBE2E1 complex activates DTX3 [SIGNOR; PMID 34199813]
13. RPS27A+UBE2E2 complex activates DTX3 [SIGNOR; PMID 34199813]
14. RPS27A+UBE2E3 complex activates DTX3 [SIGNOR; PMID 34199813]
15. RPS27A+UBE2G1 complex activates DTX3 [SIGNOR; PMID 34199813]
16. RPS27A+UBE2G2 complex activates DTX3 [SIGNOR; PMID 34199813]
17. RPS27A+UBE2H complex activates DTX3 [SIGNOR; PMID 34199813]
18. RPS27A+UBE2I complex activates DTX3 [SIGNOR; PMID 34199813]
19. RPS27A+UBE2J1 complex activates DTX3 [SIGNOR; PMID 34199813]
20. RPS27A+UBE2J2 complex activates DTX3 [SIGNOR; PMID 34199813]
21. RPS27A+UBE2K complex activates DTX3 [SIGNOR; PMID 34199813]
22. RPS27A+UBE2L3 complex activates DTX3 [SIGNOR; PMID 34199813]
23. RPS27A+UBE2L5 complex activates DTX3 [SIGNOR; PMID 34199813]
24. RPS27A+UBE2L6 complex activates DTX3 [SIGNOR; PMID 34199813]
25. RPS27A+UBE2M complex activates DTX3 [SIGNOR; PMID 34199813]
26. RPS27A+UBE2N complex activates DTX3 [SIGNOR; PMID 34199813]
27. RPS27A+UBE2NL complex activates DTX3 [SIGNOR; PMID 34199813]
28. RPS27A+UBE2Q1 complex activates DTX3 [SIGNOR; PMID 34199813]
29. RPS27A+UBE2Q2 complex activates DTX3 [SIGNOR; PMID 34199813]
30. RPS27A+UBE2R2 complex activates DTX3 [SIGNOR; PMID 34199813]
31. RPS27A+UBE2S complex activates DTX3 [SIGNOR; PMID 34199813]
32. RPS27A+UBE2T complex activates DTX3 [SIGNOR; PMID 34199813]
33. RPS27A+UBE2U complex activates DTX3 [SIGNOR; PMID 34199813]
34. RPS27A+UBE2V1 complex activates DTX3 [SIGNOR; PMID 34199813]
35. RPS27A+UBE2V2 complex activates DTX3 [SIGNOR; PMID 34199813]
36. RPS27A+UBE2W complex activates DTX3 [SIGNOR; PMID 34199813]
37. RPS27A+UBE2Z complex activates DTX3 [SIGNOR; PMID 34199813]
38. UBA52+UBE2A complex activates DTX3 [SIGNOR; PMID 34199813]
39. UBA52+UBE2B complex activates DTX3 [SIGNOR; PMID 34199813]
40. UBA52+UBE2C complex activates DTX3 [SIGNOR; PMID 34199813]
41. UBA52+UBE2D1 complex activates DTX3 [SIGNOR; PMID 34199813]
42. UBA52+UBE2D2 complex activates DTX3 [SIGNOR; PMID 34199813]
43. UBA52+UBE2D3 complex activates DTX3 [SIGNOR; PMID 34199813]
44. UBA52+UBE2D4 complex activates DTX3 [SIGNOR; PMID 34199813]
45. UBA52+UBE2E1 complex activates DTX3 [SIGNOR; PMID 34199813]
46. UBA52+UBE2E2 complex activates DTX3 [SIGNOR; PMID 34199813]
47. UBA52+UBE2E3 complex activates DTX3 [SIGNOR; PMID 34199813]
48. UBA52+UBE2G1 complex activates DTX3 [SIGNOR; PMID 34199813]
49. UBA52+UBE2G2 complex activates DTX3 [SIGNOR; PMID 34199813]
50. UBA52+UBE2H complex activates DTX3 [SIGNOR; PMID 34199813]
51. UBA52+UBE2I complex activates DTX3 [SIGNOR; PMID 34199813]
52. UBA52+UBE2J1 complex activates DTX3 [SIGNOR; PMID 34199813]
53. UBA52+UBE2J2 complex activates DTX3 [SIGNOR; PMID 34199813]
54. UBA52+UBE2K complex activates DTX3 [SIGNOR; PMID 34199813]
55. UBA52+UBE2L3 complex activates DTX3 [SIGNOR; PMID 34199813]
56. UBA52+UBE2L5 complex activates DTX3 [SIGNOR; PMID 34199813]
57. UBA52+UBE2L6 complex activates DTX3 [SIGNOR; PMID 34199813]
58. UBA52+UBE2M complex activates DTX3 [SIGNOR; PMID 34199813]
59. UBA52+UBE2N complex activates DTX3 [SIGNOR; PMID 34199813]
60. UBA52+UBE2NL complex activates DTX3 [SIGNOR; PMID 34199813]
61. UBA52+UBE2Q1 complex activates DTX3 [SIGNOR; PMID 34199813]
62. UBA52+UBE2Q2 complex activates DTX3 [SIGNOR; PMID 34199813]
63. UBA52+UBE2R2 complex activates DTX3 [SIGNOR; PMID 34199813]
64. UBA52+UBE2S complex activates DTX3 [SIGNOR; PMID 34199813]
65. UBA52+UBE2T complex activates DTX3 [SIGNOR; PMID 34199813]
66. UBA52+UBE2U complex activates DTX3 [SIGNOR; PMID 34199813]
67. UBA52+UBE2V1 complex activates DTX3 [SIGNOR; PMID 34199813]
68. UBA52+UBE2V2 complex activates DTX3 [SIGNOR; PMID 34199813]
69. UBA52+UBE2W complex activates DTX3 [SIGNOR; PMID 34199813]
70. UBA52+UBE2Z complex activates DTX3 [SIGNOR; PMID 34199813]
71. UBB+UBE2A complex activates DTX3 [SIGNOR; PMID 34199813]
72. UBB+UBE2B complex activates DTX3 [SIGNOR; PMID 34199813]
73. UBB+UBE2C complex activates DTX3 [SIGNOR; PMID 34199813]
74. UBB+UBE2D1 complex activates DTX3 [SIGNOR; PMID 34199813]
75. UBB+UBE2D2 complex activates DTX3 [SIGNOR; PMID 34199813]
76. UBB+UBE2D3 complex activates DTX3 [SIGNOR; PMID 34199813]
77. UBB+UBE2D4 complex activates DTX3 [SIGNOR; PMID 34199813]
78. UBB+UBE2E1 complex activates DTX3 [SIGNOR; PMID 34199813]
79. UBB+UBE2E2 complex activates DTX3 [SIGNOR; PMID 34199813]
80. UBB+UBE2E3 complex activates DTX3 [SIGNOR; PMID 34199813]
81. UBB+UBE2G1 complex activates DTX3 [SIGNOR; PMID 34199813]
82. UBB+UBE2G2 complex activates DTX3 [SIGNOR; PMID 34199813]
83. UBB+UBE2H complex activates DTX3 [SIGNOR; PMID 34199813]
84. UBB+UBE2I complex activates DTX3 [SIGNOR; PMID 34199813]
85. UBB+UBE2J1 complex activates DTX3 [SIGNOR; PMID 34199813]
86. UBB+UBE2J2 complex activates DTX3 [SIGNOR; PMID 34199813]
87. UBB+UBE2K complex activates DTX3 [SIGNOR; PMID 34199813]
88. UBB+UBE2L3 complex activates DTX3 [SIGNOR; PMID 34199813]
89. UBB+UBE2L5 complex activates DTX3 [SIGNOR; PMID 34199813]
90. UBB+UBE2L6 complex activates DTX3 [SIGNOR; PMID 34199813]
91. UBB+UBE2M complex activates DTX3 [SIGNOR; PMID 34199813]
92. UBB+UBE2N complex activates DTX3 [SIGNOR; PMID 34199813]
93. UBB+UBE2NL complex activates DTX3 [SIGNOR; PMID 34199813]
94. UBB+UBE2Q1 complex activates DTX3 [SIGNOR; PMID 34199813]
95. UBB+UBE2Q2 complex activates DTX3 [SIGNOR; PMID 34199813]
96. UBB+UBE2R2 complex activates DTX3 [SIGNOR; PMID 34199813]
97. UBB+UBE2S complex activates DTX3 [SIGNOR; PMID 34199813]
98. UBB+UBE2T complex activates DTX3 [SIGNOR; PMID 34199813]
99. UBB+UBE2U complex activates DTX3 [SIGNOR; PMID 34199813]
100. UBB+UBE2V1 complex activates DTX3 [SIGNOR; PMID 34199813]
101. UBB+UBE2V2 complex activates DTX3 [SIGNOR; PMID 34199813]
102. UBB+UBE2W complex activates DTX3 [SIGNOR; PMID 34199813]
103. UBB+UBE2Z complex activates DTX3 [SIGNOR; PMID 34199813]
104. UBC+UBE2A complex activates DTX3 [SIGNOR; PMID 34199813]
105. UBC+UBE2B complex activates DTX3 [SIGNOR; PMID 34199813]
106. UBC+UBE2C complex activates DTX3 [SIGNOR; PMID 34199813]
107. UBC+UBE2D1 complex activates DTX3 [SIGNOR; PMID 34199813]
108. UBC+UBE2D2 complex activates DTX3 [SIGNOR; PMID 34199813]
109. UBC+UBE2D3 complex activates DTX3 [SIGNOR; PMID 34199813]
110. UBC+UBE2D4 complex activates DTX3 [SIGNOR; PMID 34199813]
111. UBC+UBE2E1 complex activates DTX3 [SIGNOR; PMID 34199813]
112. UBC+UBE2E2 complex activates DTX3 [SIGNOR; PMID 34199813]
113. UBC+UBE2E3 complex activates DTX3 [SIGNOR; PMID 34199813]
114. UBC+UBE2G1 complex activates DTX3 [SIGNOR; PMID 34199813]
115. UBC+UBE2G2 complex activates DTX3 [SIGNOR; PMID 34199813]
116. UBC+UBE2H complex activates DTX3 [SIGNOR; PMID 34199813]
117. UBC+UBE2I complex activates DTX3 [SIGNOR; PMID 34199813]
118. UBC+UBE2J1 complex activates DTX3 [SIGNOR; PMID 34199813]
119. UBC+UBE2J2 complex activates DTX3 [SIGNOR; PMID 34199813]
120. UBC+UBE2K complex activates DTX3 [SIGNOR; PMID 34199813]
121. UBC+UBE2L3 complex activates DTX3 [SIGNOR; PMID 34199813]
122. UBC+UBE2L5 complex activates DTX3 [SIGNOR; PMID 34199813]
123. UBC+UBE2L6 complex activates DTX3 [SIGNOR; PMID 34199813]
124. UBC+UBE2M complex activates DTX3 [SIGNOR; PMID 34199813]
125. UBC+UBE2N complex activates DTX3 [SIGNOR; PMID 34199813]
126. UBC+UBE2NL complex activates DTX3 [SIGNOR; PMID 34199813]
127. UBC+UBE2Q1 complex activates DTX3 [SIGNOR; PMID 34199813]
128. UBC+UBE2Q2 complex activates DTX3 [SIGNOR; PMID 34199813]
129. UBC+UBE2R2 complex activates DTX3 [SIGNOR; PMID 34199813]
130. UBC+UBE2S complex activates DTX3 [SIGNOR; PMID 34199813]
131. UBC+UBE2T complex activates DTX3 [SIGNOR; PMID 34199813]
132. UBC+UBE2U complex activates DTX3 [SIGNOR; PMID 34199813]
133. UBC+UBE2V1 complex activates DTX3 [SIGNOR; PMID 34199813]
134. UBC+UBE2V2 complex activates DTX3 [SIGNOR; PMID 34199813]
135. UBC+UBE2W complex activates DTX3 [SIGNOR; PMID 34199813]
136. UBC+UBE2Z complex activates DTX3 [SIGNOR; PMID 34199813]
137. Signalling regulators without a cited paper, each activates DTX3: NOTCH1, NOTCH2, NOTCH3, NOTCH4 [Wang]
138. Binding partners, no direction known: FYN [HuRI, IntAct; PMID 32296183]; TRAF4 [HuRI, IntAct; PMID 22493164, 32296183]; UBE2D1 [HuRI, IntAct, SPIKE; PMID 19549727, 32296183]; UBE2D2 [HINT, SPIKE; PMID 29643511, 19549727]; UBE2D3 [HuRI, IntAct, SPIKE; PMID 19549727, 32296183]; UBE2D4 [HuRI, IntAct, SPIKE; PMID 19549727, 32296183]; UBE2K [HuRI, IntAct; PMID 25416956, 32296183]; UBE2L3 [HINT, SPIKE; PMID 29643511, 19549727]; UBE2L6 [HuRI, IntAct, SPIKE; PMID 19549727, 32296183]

Intercellular roles and location: intracellular